Kinetic measurements of one enzymatic reaction
Ovis aries: glycosylceramidase (EC 3.2.1.62). Source: Dietary flavonoid and isoflavone glycosides are hydrolysed by the lactase site of lactase phlorizin hydrolase (PMID 10692580).
  forward direction; tissue small intestine; pH 6, 37 °C; kcat 6.5 s^-1, kcat/Km(Genistein 7-O-glucoside) 7.7e+04 M^-1 s^-1, concentration(unknown compound) 0.0001 mg/ml, concentration(Genistein 7-O-glucoside) 0 to 0.00025 M, Vmax 4.667e-05 ± 3e-06 mol s^-1 g^-1, Km(Genistein 7-O-glucoside) 8.5e-05 ± 1.1e-05 M

Reaction: H2O + Genistein 7-O-glucoside <-> D-Glucose + Genistein (SABIO-RK)
MetaNetX Reaction: MNXR131259